Receptor: IL10RA+IL10RB
Organism: Homo sapiens

Ligands in cell-cell communication lists:
1. IL10 (Interleukin-10): listed by CellCall (via LIANA), CellChatDB (via LIANA), CellChatDB v2, CellPhoneDB (via LIANA), CellPhoneDB v5, Cellinker (via LIANA), ICELLNET (via LIANA), ICELLNET v2, LIANA consensus, OmniPath ligrecextra; IL10 signalling; secreted signaling; KEGG: hsa04060; Signaling by Interleukin; ligand-receptor; Cytokine: type 2; PMID 10347215, 15032600, 12974481, 10231374, 8248239, 11485736, 7759550, 9312047, 8897595, 11717514